Relations of Homo sapiens RGS1 in Comparative Toxicogenomics Database, through Pathway Commons
Pathway Commons computed the links between genes from records about chemicals. Many just mean that two genes share a chemical or a treatment in the cited papers.

RGS1 is affected by (+)-catechin [PMID 24763279]; (-)-demecolcine [PMID 23649840]; 1,3-benzothiazole-2-thiol [PMID 20713136]; 1,4-phenylenediamine [PMID 20713136]; 1-chloro-2,4-dinitrobenzene [PMID 17374397]; 2-naphthylamine [PMID 18247414]; 4-(ethoxymethylene)-2-phenyloxazol-5-one [PMID 17374397]; 5-fluorouracil [PMID 15205334]; Arsenic [PMID 16835338, 18414638]; CGP 52608 [PMID 28238834]; FR900359 [PMID 37730182]; FREE Fe [PMID 20368581]; Iron [PMID 20368581]; Nicotine [PMID 18247414]; Vincristine [PMID 23649840]; Vitamin D metabolite [PMID 20368581]; aflatoxin B1 [PMID 27153756]; all-trans-retinoic acid [PMID 33167477]; benzene [PMID 19162166]; benzo[a]pyrene [PMID 18247414, 22228805]; beta-naphthoflavone [PMID 32858204]; bisphenol A [PMID 31601247]; calcitriol [PMID 26485663]; cytarabine [PMID 21198554]; diuron [PMID 35967413].
RGS1 is affected by doxorubicin [PMID 15205334]; eugenol [PMID 17374397, 20713136]; formaldehyde [PMID 23649840]; fulvestrant [PMID 31601247]; irinotecan [PMID 15956246]; methotrexate [PMID 17400583]; methylmercury chloride [PMID 23179753]; nickel atom [PMID 23195993, 24768652, 25583101]; nickel sulfate [PMID 16780908, 17374397]; perfluorooctane-1-sulfonic acid [PMID 27153767]; pioglitazone [PMID 30031879]; progesterone [PMID 21540246, 22238285]; quercetin [PMID 15309432]; sodium dodecyl sulfate [PMID 20713136]; triclosan [PMID 30510588]; valproic acid [PMID 29154799].
RGS1 is in a complex with RORA.